Regulon: NagC regulon
Organism: Vibrio shilonii AK1
Source: RegPrecise 3
Regulator type: Transcription factor
Regulation mode: repressor (activator)
Size: 18 genes in 14 operons
Method: comparative genomics reconstruction; positions are relative to the first gene's start codon
Biological process: N-acetylglucosamine utilization
Effector: N-acetylglucosamine-6-phosphate
Regulator family: ROK
Regulator locus tag: VSAK1_10648
Regulog: NagC - Vibrionales

Regulated operons:
- tfoX1. Site: CTTATTTTGCATTGTGAACTATT at -155 (score 4.8). Genes: tfoX1 (VSAK1_06295): DNA transformation protein TfoX1 (Sxy).
- glmU. Site: CTTAATTTTTATTAGAAATTTAC at -88 (score 5). Genes: glmU (VSAK1_24585): N-acetylglucosamine-1-phosphate uridyltransferase (EC 2.7.7.23) / Glucosamine-1-phosphate N-acetyltransferase (EC 2.3.1.157).
- glgC-glgA. Site: CTTATTTCAAAACGATAATTTAG at -231 (score 4.7). Genes: glgC (VSAK1_04037): Glucose-1-phosphate adenylyltransferase (EC 2.7.7.27); glgA (VSAK1_04042): Glycogen synthase, ADP-glucose transglucosylase (EC 2.4.1.21).
- gapB. Site: CTTGATTGAATGCGAAAAATAAG at -267 (score 4.5). Genes: gapB (VSAK1_05950): NADPH-dependent glyceraldehyde-3-phosphate dehydrogenase (EC 1.2.1.13).
- ompU. Site: CCTATTTTTAAATATAAATTAAT at -195 (score 5.1). Genes: ompU (VSAK1_16967): Outer membrane protein OmpU.
- ptsG. Site: TTTTATTCACTGCGTAAAATTAA at -286 (score 4.7). Genes: ptsG (VSAK1_26880): PTS system, glucose-specific IIB component (EC 2.7.1.69) / PTS system, glucose-specific IIC component (EC 2.7.1.69).
- pyrG. Site: ATTGATTTGAAGCAAAAAATAAA at -133 (score 5). Genes: pyrG (VSAK1_08019): CTP synthase (EC 6.3.4.2).
- nagE1. Sites: TTTAATTTGCGGAGCAAAATTAA at -110 (score 5); CTAAATTGAACGGCTAAAATAAG at -68 (score 3.5). Genes: nagE1 (VSAK1_10638): PTS system, N-acetylglucosamine-specific IIB component (EC 2.7.1.69) / PTS system, N-acetylglucosamine-specific IIC component (EC 2.7.1.69).
- nagB. Site: CTTATTTTATAATGCGAATTAAT at -62 (score 5.4). Genes: nagB (VSAK1_20854): Glucosamine-6-phosphate deaminase (EC 3.5.99.6).
- cbp. Site: CTTATTTTTCCACTCTAAATTAC at -118 (score 4.4). Genes: cbp (VSAK1_17082): Chitin binding protein.
- ptsH-ptsI. Site: TTTATTTTAAGCCAAAAAATAAA at -207 (score 5.6). Genes: ptsH (VSAK1_11440): Phosphocarrier protein of PTS system; ptsI (VSAK1_11445): Phosphoenolpyruvate-protein phosphotransferase of PTS system (EC 2.7.3.9).
- chiA. Site: TTATTTTTTGAACACAAAATAAA at -113 (score 5). Genes: chiA (VSAK1_11970): Chitinase (EC 3.2.1.14).
- pgk-fbaA. Site: TTAATTTTGATGCTTGAAATTAA at -126 (score 4.5). Genes: pgk (VSAK1_14330): Phosphoglycerate kinase (EC 2.7.2.3); fbaA (VSAK1_14335): Fructose-bisphosphate aldolase class II (EC 4.1.2.13).
- nagA-nagC. Site: CTTATTTTATCATACGAAAAAAT at -291 (score 5). Genes: nagA (VSAK1_10643): N-acetylglucosamine-6-phosphate deacetylase (EC 3.5.1.25); nagC (VSAK1_10648): N-acetylglucosamine-6P-responsive transcriptional repressor NagC, ROK family.
